MNXR202480: ergosteryl-3beta-O-L-aspartate aminoacylesterase

Reaction: 1-(ergostan-3beta-yl)-L-aspartate + H2O = L-aspartate + H(+) + ergosterol
Mass and charge balanced.
Compounds:
- 1-(ergostan-3beta-yl)-L-aspartate (MNXM1131894; chebi:195261), C32H49NO4, charge 0, SMILES CC(C)[C@@H](C)/C=C/[C@@H](C)[C@H]1CC[C@H]2C3=CC=C4C[C@@H](OC(=O)[C@@H]([NH3+])CC(=O)[O-])CC[C@]4(C)[C@H]3CC[C@]12C
- H2O (WATER; mnx:WATER), H2O, charge 0, SMILES [H]O[H]
- L-aspartate (MNXM1364497; chebi:29991), C4H6NO4, charge -1, SMILES [NH3+][C@@H](CC(=O)[O-])C(=O)[O-]
- H(+) (MNXM1; mnx:PROTON), H, charge 1, SMILES [H+]
- ergosterol (MNXM741449; chebi:16933), C28H44O, charge 0, SMILES CC(C)[C@@H](C)/C=C/[C@@H](C)[C@H]1CC[C@H]2C3=CC=C4C[C@@H](O)CC[C@]4(C)[C@H]3CC[C@]12C
EC numbers: 3.1.1.121 (ergosteryl-3beta-O-L-aspartate hydrolase)

The same reaction in each source database:
- KEGG R13190 (ergosteryl-3beta-O-L-aspartate aminoacylesterase): Ergosteryl-3beta-O-L-aspartate + H2O <=> Ergosterol + L-Aspartate
- MetaCyc RXN-23839: 1-(ergostan-3beta-yl)-L-aspartate + H2O => ergosterol + L-aspartate + H+
- Rhea 76559: 1-(ergostan-3beta-yl)-L-aspartate + H2O = ergosterol + L-aspartate + H(+)
